EC 1.1.1.B40: 11beta-hydroxysteroid dehydrogenase (NAD+) (BRENDA) (part 1 of 5)
Reaction: an 11beta-hydroxysteroid + NAD+ = an 11-oxosteroid + NADH + H+
Class: Oxidoreductases > Acting on the CH-OH group of donors > With NAD+ or NADP+ as acceptor
Synonyms: 11 beta-hydroxysteroid dehydrogenase, 11 beta-hydroxysteroid dehydrogenase type 2, 11-beta hydroxysteroid dehydrogenase type 1, 11-beta hydroxysteroid dehydrogenase type 2, 11-beta-HSD2, 11beta hydroxysteroid dehydrogenase type 2, 11beta-HSD, 11beta-HSD 2, 11beta-HSD type 2, 11beta-HSD1, 11beta-HSD2, 11beta-HSD2 (oxidase) NAD+, 11beta-HSD2/HSD11B2, 11beta-hydroxysteroid dehydrogenase 2, 11beta-hydroxysteroid dehydrogenase isoforms 2, 11beta-hydroxysteroid dehydrogenase type 1, 11beta-hydroxysteroid dehydrogenase type 2, 11beta-hydroxysteroid dehydrogenase type-2, 11beta-hydroxysteroid dehydrogenases type 2, 11beta-OHSD, 11betaHSD2, 11HSD1, 7-alpha-HCD, 7-alpha-hydroxycholesterol dehydrogenase, corticosteroid 11-beta-dehydrogenase isozyme 1, HSD 2, HSD11B type 1, HSD11B type 2, Hsd11B2, isozyme 11beta-HSD2, More, NAD(+)-dependent 11beta-dehydrogenase, NAD+-dependent 11beta-hydroxysteroid dehydrogenase 2, type 2 11beta-hydroxysteroid dehydrogenase
KEGG pathways: Steroid hormone biosynthesis

Protein:
- Rattus norvegicus, Homo sapiens, Mus musculus, Felis catus, Canis lupus familiaris, Ovis aries, Sus scrofa, Bos taurus, Rattus norvegicus Wistar [Alfaidy 1995, Blum  1995, Albiston 1994, Lakshim 1993, Monder 1993, Hundertmark 1993, Gomez-Sanchez 2003a, Holmes 2003, Schipper 2004, Zbankova 2004, Waddell 2003, Zallocchi 2004, Burton 2002, Gomez-Sanchez 2003b, Basu 2006, Ohshima 2005, Latif 2005, Balazs 2008, Ito-Kobayashi 2008, Jang 2007, Sloboda 2008, Gong 2008a, Chandras 2007, Johansson 2008, Honda 2008]
- further papers [Sharp 2007, Henschkowski 2008, Hong 2009, Zhao 2010, Mericq 2009, Chen 2009, Classen-Houben 2009, Sharp 2009, Chapman 2009, Gong 2008b, Stanetty 2010, Kim 2010, Xu 2009, Zhang 2009, Zhang 2010, Zhao 2011, Heussner 2016]
- Chinese meishan pig; Sus scrofa [Sakumoto 2008]
- Wistar-Kyoto rats and Dahl salt-sensitive and salt-resistant rats, isozymes 11beta-HSD1 and 11beta-HSD2; Rattus norvegicus [Mazancova 2005]
- fed a high-fat diet; Rattus norvegicus [Milagro 2007]
- female and male, isozymes 11beta-HSD1 and 11beta-HSD2; Homo sapiens [Jang 2006]
- guinea pig; Cavia porcellus [Zhang 1994]
- isoenzymes type 1 and type 2; Homo sapiens [Ferrari 1996]
- isoform 11beta-HSD2; Saimiri, Sus scrofa [Sadosky 2008]
- isoform HSD2; Homo sapiens [Garbrecht 2007]
- isozyme 11beta-HSD1; Mus musculus, Rattus norvegicus [Arampatzis 2005]
- isozyme 11beta-HSD2; Homo sapiens, Rhinella arenarum, Rattus norvegicus [Kossintseva 2006, Denari 2005, Groyer 2006]
- isozymes 11beta-HSD1 and 11beta-HSD2; Mus musculus, Homo sapiens [Zhang 2005, Xiang 2005]
- isozymes HSD1 and HSD2; Homo sapiens [Garbrecht 2006]
- normotensive persons and patients with low renin hypertension, LREH; Homo sapiens [Carvajal 2005]
- poodle, isozyme 11beta-HSD1; Canis lupus familiaris [Arampatzis 2005]
- rabbit; Oryctolagus cuniculus [Naray-Fejes-Toth 1993]
- seven different women with ovarian cancer of different types, overview; Homo sapiens [Temkin 2006]
- sheep, isoform 11beta-HSD2; Ovis aries aries [Latif 1997]
- type 2 enzyme; Gallus gallus [Klusonova 2008]
- 11beta-HSDsf (Q05KC1) (gene 11beta-HSDsf, enzyme short form; Japanese eel, gene 11beta-HSDsf); Anguilla japonica [Ozaki 2006]
- Hsd11b1 (P16232) (several strains); Rattus norvegicus [Ergang 2014]
- HSD11B1 (P28845), HSD11B2 (P80365); Homo sapiens [Green 2015]
- HSD11B1 (P28845), HSD11B2 (P80365) (HSD11B1 (P28845): isozyme 11beta-HSD2; isozyme 11beta-HSD2; HSD11B2 (P80365): isozyme 11beta-HSD1; isozyme 11beta-HSD1); Homo sapiens [Arampatzis 2005]
- HSD11B1 (Q6QLL4) (isozyme 11beta-HSD1; gene HSD11B1, isozyme 11beta-HSD1); Cavia porcellus [Arampatzis 2005]
- HSD11B1 (Q6R0J2) (isozyme 11beta-HSD1; isozyme 11beta-HSD1); Mesocricetus auratus [Arampatzis 2005]
- Hsd11b2 (P51661) (isozymes 11beta-HSD1 and 11beta-HSD2); Mus musculus [Olson 2005]
- HSD11B2 (P51976) (isoform 11beta-HSD2); Oryctolagus cuniculus [Sadosky 2008]
- HSD11B2 (P80365); Homo sapiens [Guan 2013, Heussner 2016, Huebner 2021]
- HSD11B2 (P80365) (isoform 11beta-HSD2); Homo sapiens [Kratschmar 2011, Zhao 2011, Hu 2013]
- HSD11B2 (P80365) (isozymes 11beta-HSD1 and 11beta-HSD2); Homo sapiens [Olson 2005]
- HSD11B2 (Q8MKG1); Sus scrofa [Claus 2005]

Reaction and mechanism:
- an 11beta-hydroxysteroid + NAD+ = an 11-oxosteroid + NADH + H+ (substrate binding site structure, reaction mechanism involving Lys187 and Tyr183, active site structure involving a S-Y-K catalytic triad); Mus musculus [Zhang 2005]
- an 11beta-hydroxysteroid + NAD+ = an 11-oxosteroid + NADH + H+ (the three-dimensional organization of the hydrophobic substrate binding pocket is responsible for species-specific variability of activity with different substrates, overview); Mus musculus, Rattus norvegicus, Canis lupus familiaris, Mesocricetus auratus, Homo sapiens, Cavia porcellus [Arampatzis 2005]

Natural substrates and products:
- effects of hypertension on cardiac steroid metabolism, overview; Rattus norvegicus [Mazancova 2005]
- enzyme inhibition affects the glucocorticoid- and dexamethasone-mediated regulation of surfactant protein A metabolism, overview; Homo sapiens [Garbrecht 2006]
- estradiol has a regulatory function on the isozymes in the liver, isozyme 11beta-HSD1 expression is about 30% reduced in castrated male rats, while expression of isozyme 11beta-HSD2 is increased, overview; Rattus norvegicus [Gomez-Sanchez 2003b]
- physiological role of 11beta-hydroxysteroid dehydrogenase in limiting any local actions of glucocorticoids within the reproductive tissues; Sus scrofa [Sharp 2007]
- proinflammatory cytokines inhibit placental isozyme 11beta-HSD2 activity through Ca2+ and cAMP pathways, overview; Homo sapiens [Kossintseva 2006]
- the enzyme plays a role in control of cortisol and spermatogenesis; Sus scrofa [Claus 2005]
- the enzyme plays a role in spermatogenesis; Anguilla japonica [Ozaki 2006]
- 11-dehydrocorticosterone + NADPH -> corticosterone + NADP+ (isozyme 11beta-HSD1); Mus musculus, Rattus norvegicus, Canis lupus familiaris, Mesocricetus auratus, Homo sapiens, Cavia porcellus [Arampatzis 2005]
- 11beta,17,21-trihydroxy-pregn-4-ene-3,20-dione + NAD+ -> 17,21-dihydroxy-pregn-4-ene-3,11,20-trione + NADH (i.e. cortisol; product: i.e. cortisone); Cavia porcellus [Zhang 1994]
- 11beta,17,21-trihydroxy-pregn-4-ene-3,20-dione + NAD+ <=> 17,21-dihydroxy-pregn-4-ene-3,11,20-trione + NADH (i.e. cortisol; product: i.e. cortisone); Homo sapiens [Lakshim 1993]
- 11beta,21-dihydroxypregn-4-en-3,20-dione + NAD+ -> 21-hydroxy-pregn-4-en-3,11,20-trione + NADH (i.e. corticosterone); Rattus norvegicus [Monder 1993]
- 11beta,21-dihydroxypregn-4-en-3,20-dione + NAD+ -> 21-hydroxy-pregn-4-en-3,11,20-trione + NADH + H+ (i.e. corticosterone); Oryctolagus cuniculus [Naray-Fejes-Toth 1993]
- 11beta,21-dihydroxypregn-4-en-3,20-dione + NAD+ <=> 21-hydroxy-pregn-4-en-3,11,20-trione + NADH (i.e. corticosterone); Homo sapiens [Lakshim 1993]
- 11beta,21-dihydroxypregn-4-en-3,20-dione + NAD+ <=> 21-hydroxy-pregn-4-en-3,11,20-trione + NADH + H+ (i.e. corticosterone); Ovis aries aries [Latif 1997]
- 11beta,21-dihydroxypregn-4-en-3,20-dione + NAD+ <=> 21-hydroxy-pregn-4-en-3,11,20-trione + NADH + H+ (isoform 11beta-HSD2); Ovis aries aries [Latif 1997]
- 11beta,21-dihydroxypregn-4-en-3,20-dione + NAD+ => 21-hydroxy-pregn-4-en-3,11,20-trione + NADH (i.e. corticosterone, clear but not exclusive preference for NAD+, only oxidative activity); Homo sapiens [Blum  1995]
- 11beta,21-dihydroxypregn-4-en-3,20-dione + NAD+ => 21-hydroxy-pregn-4-en-3,11,20-trione + NADH (i.e. corticosterone, no enzyme activity in reverse reaction direction); Rattus norvegicus [Hundertmark 1993]
- 11beta,21-dihydroxypregn-4-en-3,20-dione + NAD+ => 21-hydroxy-pregn-4-en-3,11,20-trione + NADH (i.e. corticosterone, significant higher rate of conversion for 11-beta-HSD2 than for 11-beta-HSD1); Homo sapiens [Ferrari 1996]
- 11beta,21-dihydroxypregn-4-en-3,20-dione + NAD+ => 21-hydroxy-pregn-4-en-3,11,20-trione + NADH + H+ (i.e. corticosterone); Homo sapiens [Albiston 1994]
- 11beta-hydroxytestosterone + NAD+ -> 11-oxotestosterone + NADH; Anguilla japonica [Ozaki 2006]
- 17,21-dihydroxy-pregn-4-ene-3,11,20-trione + NADH => 11beta,17,21-trihydroxy-pregn-4-ene-3,20-dione + NAD+ (i.e. cortisone; product: i.e. cortisol); Homo sapiens [Albiston 1994]
- 17,21-dihydroxy-pregn-4-ene-3,11,20-trione + NADH => 11beta,17,21-trihydroxy-pregn-4-ene-3,20-dione + NAD+ (important role in modulating mineralocorticoid and glucocorticoid receptor occupancy by glucocorticoids; product: i.e. cortisol); Homo sapiens [Albiston 1994]
- 1beta,21-dihydroxypregn-4-en-3,20-dione + NAD+ => 21-hydroxy-pregn-4-en-3,11,20-trione + NADH (i.e. corticosterone, no reductase activity in aldosterone-sensitive collecting duct); Rattus norvegicus [Alfaidy 1995]
- corticosterone + beta-NAD+ <=> 11-dehydrocorticosterone + beta-NADH; Rattus norvegicus, Homo sapiens, Rattus norvegicus Wistar [Heussner 2016]
- corticosterone + NAD+ -> 11-dehydrocorticosterone + NADH + H+; Rattus norvegicus, Homo sapiens [Zallocchi 2004, Chen 2009]
- corticosterone + NAD+ -> 11-dehydrocorticosterone + NADH + H+ (isozyme 11beta-HSD2); Rhinella arenarum [Denari 2005]
- corticosterone + NAD+ => 11-dehydrocorticosterone + NADH + H+; Rattus norvegicus, Mus musculus, Homo sapiens [Gomez-Sanchez 2003a, Holmes 2003, Waddell 2003, Burton 2002, Hong 2009, Chapman 2009]
- cortisol + beta-NAD+ <=> cortisone + beta-NADH; Rattus norvegicus, Homo sapiens, Rattus norvegicus Wistar [Heussner 2016]
- cortisol + NAD+ -> cortisone + NADH; Rattus norvegicus, Anguilla japonica, Sus scrofa [Zallocchi 2004, Ozaki 2006, Sharp 2009]
- cortisol + NAD+ -> cortisone + NADH (isozyme 11beta-HSD2, inactivation of cortisol, which interacts with the mineralocorticoid receptor, isozyme 11beta-HSD2 inhibition leads to stimulation of sodium and water reabsorption and to an increase of the intravascular volume that suppresses renin and secondarily an increase of blood pressure); Homo sapiens [Carvajal 2005]
- cortisol + NAD+ -> cortisone + NADH (oxidase that inactivates glucocorticoids to their 11-oxo derivatives); Homo sapiens [Zbankova 2004]
- cortisol + NAD+ <=> cortisone + NADH (inactivation of the biologically active glucocorticoid); Homo sapiens [Garbrecht 2006]
- cortisol + NAD+ <=> cortisone + NADH (isozyme 11beta-HSD2 highly prefers the oxidation of cortisol); Rattus norvegicus [Gomez-Sanchez 2003b]
- cortisol + NAD+ => cortisone + NADH; Felis catus, Homo sapiens [Schipper 2004, Classen-Houben 2009]
- cortisol + NAD+ => cortisone + NADH (isozyme 11beta-HSD2); Homo sapiens [Arampatzis 2005]
- cortisol + NAD+ => cortisone + NADH (isozyme 11beta-HSD2 catalyzes the oxidative reaction with cofactor NAD+); Homo sapiens [Temkin 2006]
- cortisol + NAD+ => cortisone + NADH (isozyme 11beta-HSD2 catalyzes the reverse reaction 11beta-HSD1 with cofactor NAD+); Homo sapiens [Jang 2006]
- cortisol + NAD+ => cortisone + NADH (isozyme 11beta-HSD2 catalyzes the reverse reaction of 11-beta-HSD1 with cofactor NAD+); Homo sapiens [Xiang 2005]
- cortisol + NAD+ => cortisone + NADH (isozyme 11beta-HSD2 catalyzes the reverse reaction of 11beta-HSD1 with cofactor NAD+); Sus scrofa [Claus 2005]
- cortisol + NAD+ => cortisone + NADH (isozyme 11beta-HSD2 catalyzes the reverse reaction with cofactor NAD+); Homo sapiens, Mus musculus [Kossintseva 2006, Olson 2005]
- cortisol + NAD+ => cortisone + NADH (isozyme 11beta-HSD2 is involved in inactivation of glucocorticoids, forskolin is involved in regulation of isozyme 11beta-HSD2 via intracellular cAMP); Rattus norvegicus [Groyer 2006]
- cortisol + NAD+ => cortisone + NADH (pathway overview); Canis lupus familiaris [Basu 2006]
- cortisone + NADPH + H+ -> cortisol + NADP+ (isozyme 11beta-HSD1, activation); Mus musculus, Rattus norvegicus, Canis lupus familiaris, Mesocricetus auratus, Homo sapiens, Cavia porcellus [Arampatzis 2005]

Substrates and products:
- maximal rates for NADP+-dependent cortisol oxidation are 7.4-28.5fold greater than the Vmax for NADPH-dependent reduction of cortisone, and are comparable with the rates of NAD+-dependent cortisol metabolism; Sus scrofa [Sharp 2007]
- 11-dehydrocorticosterone + beta-NADPH <=> corticosterone + beta-NADP+ (higher activity); Rattus norvegicus, Rattus norvegicus Wistar [Heussner 2016]
- 11-dehydrocorticosterone + beta-NADPH <=> corticosterone + beta-NADP+ (low activity); Homo sapiens [Heussner 2016]
- 11-dehydrocorticosterone + NADPH -> corticosterone + NADP+ (isozyme 11beta-HSD1, low activity); Canis lupus familiaris [Arampatzis 2005]
- 2 7-oxocholesterol + 2 NADPH + 2 H+ -> 7beta-hydroxycholesterol + 7alpha-hydroxycholesterol + 2 NADP+ (isozyme 11beta-HSD1, stereospecific reaction); Mesocricetus auratus [Arampatzis 2005]
- 7-oxocholesterol + NADPH + H+ -> 7beta-hydroxycholesterol + NADP+ (isozyme 11beta-HSD1, stereospecific reaction); Mus musculus, Rattus norvegicus, Homo sapiens [Arampatzis 2005]
- 7-oxocholesterol + NADPH + H+ -> 7beta-hydroxycholesterol + NADP+ (isozyme 11beta-HSD1, stereospecific reaction, very low activity); Canis lupus familiaris, Cavia porcellus [Arampatzis 2005]
- corticosterone + NAD+ -> 11-dehydrocorticosterone + NADH + H+; Homo sapiens, Rattus norvegicus [Zhao 2010]
- corticosterone + NAD+ => 11-dehydrocorticosterone + NADH + H+ (11beta-HSD2); Mus musculus [Hong 2009]
- corticosterone + NAD+ => 11-dehydrocorticosterone + NADH + H+ (isozyme 11beta-HSD2 catalyzes the reverse reaction with cofactor NAD+); Mus musculus [Zhang 2005]
- cortisol + beta-NAD+ <=> cortisone + beta-NADH (higher activity); Homo sapiens [Heussner 2016]
- cortisol + beta-NAD+ <=> cortisone + beta-NADH (low activity); Rattus norvegicus, Rattus norvegicus Wistar [Heussner 2016]
- cortisol + NAD+ -> cortisone + NADH; Homo sapiens, Sus scrofa [Gong 2008a, Honda 2008, Kratschmar 2011]
- cortisol + NAD+ -> cortisone + NADH (isozyme 11beta-HSD2); Homo sapiens [Carvajal 2005]
- cortisol + NAD+ -> cortisone + NADH (levels of cortisol oxidation are comparable in the presence of either NADP+ or NAD+); Sus scrofa [Sharp 2009]
- cortisol + NAD+ -> cortisone + NADH + H+; Homo sapiens, Mus musculus [Stanetty 2010, Kim 2010, Xu 2009, Zhang 2009, Zhang 2010]
- cortisol + NAD+ <=> cortisone + NADH; Homo sapiens, Sus scrofa [Garbrecht 2006, Sharp 2007]
- cortisol + NAD+ => cortisone + NADH; Homo sapiens [Johansson 2008]
- cortisol + NAD+ => cortisone + NADH (isozyme 11beta-HSD2 catalyzes the reverse reaction with cofactor NAD+); Mus musculus, Rattus norvegicus, Homo sapiens [Zhang 2005, Groyer 2006, Arampatzis 2005]
- cortisone + beta-NADPH <=> cortisol + beta-NADP+ (higher activity); Rattus norvegicus, Rattus norvegicus Wistar [Heussner 2016]
- cortisone + beta-NADPH <=> cortisol + beta-NADP+ (low activity); Homo sapiens [Heussner 2016]
- cortisone + NADPH + H+ <=> cortisol + NADP+ (isozyme 11beta-HSD1); Mus musculus, Rattus norvegicus [Arampatzis 2005]
- cortisone + NADPH + H+ <=> cortisol + NADP+ (isozyme 11beta-HSD1, high activity); Mesocricetus auratus, Cavia porcellus [Arampatzis 2005]
- cortisone + NADPH + H+ <=> cortisol + NADP+ (isozyme 11beta-HSD1, low activity); Canis lupus familiaris [Arampatzis 2005]
- cortisone + NADPH + H+ <=> cortisol + NADP+ (isozyme 11beta-HSD1, preferred substrate, high activity); Homo sapiens [Arampatzis 2005]
- dexamethasone + NAD+ => 11-dehydromethasone + NADH (isoform 11-beta-HSD2 shows significantly higher rate of conversion than isoform 11-betaHSD1); Homo sapiens [Ferrari 1996]
- dexamethasone + NAD+ => 11-dehydromethasone + NADH (isoform 11beta-HSD2); Homo sapiens [Albiston 1994]

References:
[Latif 1997] Latif, S.A.; Sheff, M.F.; Ribeiro, C.E.; Morris, D.J. Selective inhibition of sheep kidney 11beta-hydroxysteroid dehydrogenase isoform 2 activity by 5alpha-reduced (but not 5beta) derivates of adrenocorticosteroids (1997), Steroids, 62, 230-237.
[Ferrari 1996] Ferrari, P.; Smith, R.E.; Funder, J.W.; Krozowski, Z.S. Substrate and inhibitor specificity of the clones human 11beta-hydroxysteroid dehydrogenase type 2 isoform (1996), Am. J. Physiol., 270, E900-904.
[Alfaidy 1995] Alfaidy, N.; Blot-Chabaud, M.; Robic, D.; Kenouch, S.; Bourbouze, R.; Bonvalet, J.P.; Farman, N. Characteristics and regulation of 11beta-hydroxysteroid dehydrogenase of proximal and distal nephron (1995), Biochim. Biophys. Acta, 1243, 461-468.
[Blum  1995] Blum , S.; Buhler, H. Characterization of human placental 11beta-hydroxysteroid dehydrogenase, a key enzyme of cortocosteroid metabolism (1995), Cell. Physiol. Biochem., 5, 167-175.
[Albiston 1994] Albiston, A.L.; Obeyesekere, V.R.; Smith, R.E.; Krozowski, Z.S. Cloning and tissue distribution of the human 11beta-hydroxysteroid dehydrogenase type 2 enzyme (1994), Mol. Cell. Endocrinol., 105, R11-R17.
[Zhang 1994] Zhang, Y.D.; Lorenzo, B.; Reidenberg, M.M. Inhibition of 11beta-hydroxysteroid dehydrogenase obtained from guinea pig kidney by furosemide, naringenin and some other compounds (1994), J. Steroid Biochem. Mol. Biol., 49, 81-85.
[Lakshim 1993] Lakshim, V.; Nath, N.; Muneyyirci-Delale, O. Characterization of 11beta-hydroxysteroid dehydrogenase of human placenta: Evidence for the existence of two species of 11beta-hydroxysteroid dehydrogenases (1993), J. Steroid Biochem. Mol. Biol., 45, 391-397.
[Monder 1993] Monder, C. The forms and functions of 11beta-hydroxysteroid dehydrogenase (1993), J. Steroid Biochem. Mol. Biol., 45, 161-165.
[Naray-Fejes-Toth 1993] Naray-Fejes-Toth, A.; Rusvai, E.; Denault, D.L.; Germain, D.L.St.; Fejes-Toth, G. Expression and characterization of a new species of 11beta-hydroxysteroid dehydrogenase in Xenopus oocytes (1993), Am. J. Physiol., 265, F896-900.
[Hundertmark 1993] Hundertmark, S.; Ragosch, V.; Schein, B.; Buhler, H.; Fromm, M.; Lorenz, U.; Weitzel, H.K. 11-beta-Hydroxysteroid dehydrogenase of rat lung: Enzyme kinetic, oxidase-reductase ration, electrolyte and trace element dependence (1993), Enzyme Protein, 47, 83-91.
[Gomez-Sanchez 2003a] Gomez-Sanchez, E.P.; Ganjam, V.; Chen, Y.J.; Liu, Y.; Zhou, M.Y.; Toroslu, C.; Romero, D.G.; Hughson, M.D.; de Rodriguez, A.; Gomez-Sanchez, C.E. Regulation of 11beta-hydroxysteroid dehydrogenase enzymes in the rat kidney by estradiol (2003), Am. J. Physiol., 285, E272-279.
[Holmes 2003] Holmes, M.C.; Yau, J.L.W.; Kotelevtsev, Y.; Mullins, J.J.; Seckl, J.R. 11beta-Hydroxysteroid dehydrogenases in the brain: two enzymes two roles (2003), Ann. N. Y. Acad. Sci., 1007, 357-366.
[Schipper 2004] Schipper, L.; Spee, B.; Rothuizen, J.; Woutersen-van Nijnanten, F.; Fink-Gremmels, J. Characterisation of 11beta-hydroxysteroid dehydrogenases in feline kidney and liver (2004), Biochim. Biophys. Acta, 1688, 68-77.
[Zbankova 2004] Zbankova, S.; Bryndova, J.; Kment, M.; Pacha, J. Expression of 11beta-hydroxysteroid dehydrogenase types 1 and 2 in colorectal cancer (2004), Cancer Lett., 210, 95-100.
[Waddell 2003] Waddell, B.J.; Hisheh, S.; Krozowski, Z.S.; Burton, P.J. Localization of 11beta-hydroxysteroid dehydrogenase types 1 and 2 in the male reproductive tract (2003), Endocrinology, 144, 3101-3106.
[Zallocchi 2004] Zallocchi, M.L.; Matkovic, L.; Calvo, J.C.; Damasco, M.C. Adrenal gland involvement in the regulation of renal 11beta-hydroxysteroid dehydrogenase 2 (2004), J. Cell. Biochem., 92, 591-602.
[Burton 2002] Burton, P.J.; Waddell, B.J. Myometrial expression of 11beta-hydroxysteroid dehydrogenase type 2 in rat pregnancy (2002), J. Endocrinol., 172, 519-526.
[Gomez-Sanchez 2003b] Gomez-Sanchez, E.P.; Venkataseshu, G.; Chen, Y.J.; Liu, Y.; Zhou, M.Y.; Toroslu, C.; Romero, D.G.; Hughson, M.D.; de Rodriguez, A.; Gomez-Sanchez, C.E. Regulation of 11beta-hydroxysteroid dehydrogenase enzymes in the rat kidney by estradiol (2003), Am. J. Physiol. Endocrinol. Metab., 285, E272-E279.
[Kossintseva 2006] Kossintseva, I.; Wong, S.; Johnstone, E.; Guilbert, L.; Olson, D.M.; Mitchell, B.F. Proinflammatory cytokines inhibit human placental 11beta-hydroxysteroid dehydrogenase type 2 activity through Ca2+ and cAMP pathways (2006), Am. J. Physiol. Endocrinol. Metab., 290, E282-E288.
[Garbrecht 2006] Garbrecht, M.R.; Schmidt, T.J.; Krozowski, Z.S.; Snyder, J.M. 11beta-Hydroxysteroid dehydrogenase type 2 and the regulation of surfactant protein A by dexamethasone metabolites (2006), Am. J. Physiol. Endocrinol. Metab., 290, E653-E660.
[Denari 2005] Denari, D.; Ceballos, N.R. Seasonal changes in the activity of 11 beta-hydroxysteroid dehydrogenase in toad testes (2005), Ann. N. Y. Acad. Sci., 1040, 297-300.
[Zhang 2005] Zhang, J.; Osslund, T.D.; Plant, M.H.; Clogston, C.L.; Nybo, R.E.; Xiong, F.; Delaney, J.M.; Jordan, S.R. Crystal structure of murine 11 beta-hydroxysteroid dehydrogenase 1: an important therapeutic target for diabetes (2005), Biochemistry, 44, 6948-6957.
[Xiang 2005] Xiang, J.; Ipek, M.; Suri, V.; Massefski, W.; Pan, N.; Ge, Y.; Tam, M.; Xing, Y.; Tobin, J.F.; Xu, X.; Tam, S. Synthesis and biological evaluation of sulfonamidooxazoles and beta-keto sulfones: selective inhibitors of 11beta-hydroxysteroid dehydrogenase type I (2005), Bioorg. Med. Chem. Lett., 15, 2865-2869.
[Olson 2005] Olson, S.; Aster, S.D.; Brown, K.; Carbin, L.; Graham, D.W.; Hermanowski-Vosatka, A.; LeGrand, C.B.; Mundt, S.S.; Robbins, M.A.; Schaeffer, J.M.; Slossberg, L.H.; Szymonifka, M.J.; Thieringer, R.; Wright, S.D.; Balkovec, J.M. Adamantyl triazoles as selective inhibitors of 11beta-hydroxysteroid dehydrogenase type 1 (2005), Bioorg. Med. Chem. Lett., 15, 4359-4362.
[Jang 2006] Jang, C.; Obeyesekere, V.R.; Dilley, R.J.; Alford, F.P.; Inder, W.J. 11beta Hydroxysteroid dehydrogenase type 1 is expressed and is biologically active in human skeletal muscle (2006), Clin. Endocrinol. (Oxf.), 65, 800-805.
[Basu 2006] Basu, R.; Edgerton, D.S.; Singh, R.J.; Cherrington, A.; Rizza, R.A. Splanchnic cortisol production in dogs occurs primarily in the liver: evidence for substantial hepatic specific 11beta hydroxysteroid dehydrogenase type 1 activity (2006), Diabetes, 55, 3013-3019.
[Groyer 2006] Groyer, G.; Eychenne, B.; Girard, C.; Rajkowski, K.; Schumacher, M.; Cadepond, F. Expression and functional state of the corticosteroid receptors and 11 beta-hydroxysteroid dehydrogenase type 2 in Schwann cells (2006), Endocrinology, 147, 4339-4350.
[Ozaki 2006] Ozaki, Y.; Higuchi, M.; Miura, C.; Yamaguchi, S.; Tozawa, Y.; Miura, T. Roles of 11beta-hydroxysteroid dehydrogenase in fish spermatogenesis (2006), Endocrinology, 147, 5139-5146.
[Ohshima 2005] Ohshima, M.; Ohno, S.; Nakajin, S. Inhibitory effects of some possible endocrine-disrupting chemicals on the isozymes of human 11beta-hydroxysteroid dehydrogenase and expression of their mRNA in gonads and adrenal glands (2005), Environ. Sci., 12, 219-230.
[Claus 2005] Claus, R.; Wagner, A.; Lambert, T. Characterization of 11beta-hydroxysteroid dehydrogenase activity in testicular tissue of control and GnRH-immunized boars as a possible regulator of spermatogenesis (2005), Exp. Clin. Endocrinol. Diabetes, 113, 262-267.
[Carvajal 2005] Carvajal, C.A.; Romero, D.G.; Mosso, L.M.; Gonzalez, A.A.; Campino, C.; Montero, J.; Fardella, C.E. Biochemical and genetic characterization of 11 beta-hydroxysteroid dehydrogenase type 2 in low-renin essential hypertensives (2005), J. Hypertens., 23, 71-77.
[Arampatzis 2005] Arampatzis, S.; Kadereit, B.; Schuster, D.; Balazs, Z.; Schweizer, R.A.; Frey, F.J.; Langer, T.; Odermatt, A. Comparative enzymology of 11beta-hydroxysteroid dehydrogenase type 1 from six species (2005), J. Mol. Endocrinol., 35, 89-101.
[Mazancova 2005] Mazancova, K.; Kopecky, M.; Miksik, I.; Pacha, J. 11beta-Hydroxysteroid dehydrogenase in the heart of normotensive and hypertensive rats (2005), J. Steroid Biochem. Mol. Biol., 94, 273-277.
[Latif 2005] Latif, S.A.; Pardo, H.A.; Hardy, M.P.; Morris, D.J. Endogenous selective inhibitors of 11beta-hydroxysteroid dehydrogenase isoforms 1 and 2 of adrenal origin (2005), Mol. Cell. Endocrinol., 243, 43-50.
[Temkin 2006] Temkin, S.; Nacharaju, V.L.; Hellman, M.; Lee, Y.C.; Abulafia, O. Type 2 11beta-hydroxysteroid dehydrogenase activity in human ovarian cancer (2006), Steroids, 7, 1019-1023.
[Sadosky 2008] Sadosky, P.W.; Scammell, J.G. Increased production of 11beta-hydroxysteroid dehydrogenase type 2 in the kidney microsomes of squirrel monkeys (Saimiri spp.) (2008), Comp. Med., 58, 180-187.
[Balazs 2008] Balazs, Z.; Schweizer, R.A.; Frey, F.J.; Rohner-Jeanrenaud, F.; Odermatt, A. DHEA induces 11 -HSD2 by acting on CCAAT/enhancer-binding proteins (2008), J. Am. Soc. Nephrol., 19, 92-101.
[Ito-Kobayashi 2008] Ito-Kobayashi, M.; Aoyagi, A.; Tanaka, I.; Muramatsu, Y.; Umetani, M.; Takatsu, T. Sterenin A, B, C and D, novel 11beta-hydroxysteroid dehydrogenase type 1 inhibitors from Stereum sp. SANK 21205 (2008), J. Antibiot., 61, 128-135.
[Jang 2007] Jang, C.; Obeyesekere, V.R.; Dilley, R.J.; Krozowski, Z.; Inder, W.J.; Alford, F.P. Altered activity of 11beta-hydroxysteroid dehydrogenase types 1 and 2 in skeletal muscle confers metabolic protection in subjects with type 2 diabetes (2007), J. Clin. Endocrinol. Metab., 92, 3314-3320.
[Sloboda 2008] Sloboda, D.M.; Moss, T.J.; Li, S.; Matthews, S.G.; Challis, J.R.; Newnham, J.P. Expression of glucocorticoid receptor, mineralocorticoid receptor, and 11beta-hydroxysteroid dehydrogenase 1 and 2 in the fetal and postnatal ovine hippocampus: ontogeny and effects of prenatal glucocorticoid exposure (2008), J. Endocrinol., 197, 213-220.
[Gong 2008a] Gong, R.; Morris, D.J.; Brem, A.S. Human renal 11beta-hydroxysteroid dehydrogenase 1 functions and co-localizes with COX-2 (2008), Life Sci., 82, 631-637.
[Garbrecht 2007] Garbrecht, M.R.; Klein, J.M.; McCarthy, T.A.; Schmidt, T.J.; Krozowski, Z.S.; Snyder, J.M. 11-beta Hydroxysteroid dehydrogenase type 2 in human adult and fetal lung and its regulation by sex steroids (2007), Pediatr. Res., 62, 26-31.
[Chandras 2007] Chandras, C.; Harris, T.E.; Bernal, A.L.; Abayasekara, D.R.; Michael, A.E. PTGER1 and PTGER2 receptors mediate regulation of progesterone synthesis and type 1 11beta-hydroxysteroid dehydrogenase activity by prostaglandin E2 in human granulosa-lutein cells (2007), J. Endocrinol., 194, 595-602.
[Johansson 2008] Johansson, L.; Fotsch, C.; Bartberger, M.D.; Castro, V.M.; Chen, M.; Emery, M.; Gustafsson, S.; Hale, C.; Hickman, D.; Homan, E.; Jordan, S.R.; Komorowski, R.; Li, A.; McRae, K.; Moniz, G.; Matsumoto, G.; Orihuela, C.; Palm, G.; Veniant, M.; Wang, M.; Williams, M.; Zhang, J. 2-amino-1,3-thiazol-4(5H)-ones as potent and selective 11beta-hydroxysteroid dehydrogenase type 1 inhibitors: enzyme-ligand co-crystal structure and demonstration of pharmacodynamic effects in C57Bl/6 mice (2008), J. Med. Chem., 51, 2933-2943.
[Milagro 2007] Milagro, F.I.; Campion, J.; Martinez, J.A. 11-Beta hydroxysteroid dehydrogenase type 2 expression in white adipose tissue is strongly correlated with adiposity (2007), J. Steroid Biochem. Mol. Biol., 104, 81-84.
[Honda 2008] Honda, Y.; Ohno, S.; Nakajin, S. Leydig cells from neonatal pig testis abundantly express 11beta-hydroxysteroid dehydrogenase (11beta-HSD) type 2 and effectively inactivate cortisol to cortisone (2008), J. Steroid Biochem. Mol. Biol., 108, 91-101.
[Sakumoto 2008] Sakumoto, R.; Ito, S.; Okuda, K. Changes in expression of 11beta-hydroxysteroid dehydrogenase type-1, type-2 and glucocorticoid receptor mRNAs in porcine corpus luteum during the estrous cycle (2008), Mol. Reprod. Dev., 75, 925-930.
[Sharp 2007] Sharp, V.; Thurston, L.M.; Fowkes, R.C.; Michael, A.E. 11Beta-hydroxysteroid dehydrogenase enzymes in the testis and male reproductive tract of the boar (Sus scrofa domestica) indicate local roles for glucocorticoids in male reproductive physiology (2007), Reproduction, 134, 473-482.
[Klusonova 2008] Klusonova, P.; Kucka, M.; Miksik, I.; Bryndova, J.; Pacha, J. Chicken 11beta-hydroxysteroid dehydrogenase type 2: partial cloning and tissue distribution (2008), Steroids, 73, 348-355.
[Henschkowski 2008] Henschkowski, J.; Stuck, A.E.; Frey, B.M.; Gillmann, G.; Dick, B.; Frey, F.J.; Mohaupt, M.G. Age-dependent decrease in 11beta-hydroxysteroid dehydrogenase type 2 (11beta-HSD2) activity in hypertensive patients (2008), Am. J. Hypertens., 21, 644-649.
[Hong 2009] Hong, D.; Li, X.W.; Lian, Q.Q.; Lamba, P.; Bernard, D.J.; Hardy, D.O.; Chen, H.X.; Ge, R.S. Mono-(2-ethylhexyl) phthalate (MEHP) regulates glucocorticoid metabolism through 11beta-hydroxysteroid dehydrogenase 2 in murine gonadotrope cells (2009), Biochem. Biophys. Res. Commun., 389, 305-309.
[Zhao 2010] Zhao, B.; Chu, Y.; Huang, Y.; Hardy, D.O.; Lin, S.; Ge, R.S. Structure-dependent inhibition of human and rat 11beta-hydroxysteroid dehydrogenase 2 activities by phthalates (2010), Chem. Biol. Interact., 183, 79-84.
[Mericq 2009] Mericq, V.; Medina, P.; Kakarieka, E.; Marquez, L.; Johnson, M.C.; Iniguez, G. Differences in expression and activity of 11beta-hydroxysteroid dehydrogenase type 1 and 2 in human placentas of term pregnancies according to birth weight and gender (2009), Eur. J. Endocrinol., 161, 419-425.
[Chen 2009] Chen, B.B.; Lin, H.; Hu, G.X.; Su, Y.; Zhou, H.Y.; Lian, Q.Q.; Cai, H.; Hardy, D.O.; Gu, D.Y.; Ge, R.S. The (+)- and (-)-gossypols potently inhibit human and rat 11beta-hydroxysteroid dehydrogenase type 2 (2009), J. Steroid Biochem. Mol. Biol., 113, 177-181.
[Classen-Houben 2009] Classen-Houben, D.; Schuster, D.; Da Cunha, T.; Odermatt, A.; Wolber, G.; Jordis, U.; Kueenburg, B. Selective inhibition of 11beta-hydroxysteroid dehydrogenase 1 by 18alpha-glycyrrhetinic acid but not 18beta-glycyrrhetinic acid (2009), J. Steroid Biochem. Mol. Biol., 113, 248-252.
[Sharp 2009] Sharp, V.; Thurston, L.M.; Fowkes, R.C.; Michael, A.E. Expression and activities of 11betaHSD enzymes in the testes and reproductive tracts of sexually immature male pigs (2009), J. Steroid Biochem. Mol. Biol., 115, 98-106.
[Chapman 2009] Chapman, K.E.; Coutinho, A.E.; Gray, M.; Gilmour, J.S.; Savill, J.S.; Seckl, J.R. The role and regulation of 11beta-hydroxysteroid dehydrogenase type 1 in the inflammatory response (2009), Mol. Cell. Endocrinol., 301, 123-131.
[Gong 2008b] Gong, R.; Morris, D.J.; Brem, A.S. Variable expression of 11beta Hydroxysteroid dehydrogenase (11beta-HSD) isoforms in vascular endothelial cells (2008), Steroids, 73, 1187-1196.
[Stanetty 2010] Stanetty, C.; Czollner, L.; Koller, I.; Shah, P.; Gaware, R.; Cunha, T.D.; Odermatt, A.; Jordis, U.; Kosma, P.; Classen-Houben, D. Synthesis of novel 3-amino and 29-hydroxamic acid derivatives of glycyrrhetinic acid as selective 11beta-hydroxysteroid dehydrogenase 2 inhibitors (2010), Bioorg. Med. Chem., 18, 7522-7541.
[Kim 2010] Kim, C.H.; Cho, Y.S. Selection and optimization of MCF-7 cell line for screening selective inhibitors of 11beta-hydroxysteroid dehydrogenase 2 (2010), Cell Biochem. Funct., 28, 440-447.
[Xu 2009] Xu, D.; Sheng, Y.; Zhou, Z.Y.; Liu, R.; Leng, Y.; Liu, J.K. Sesquiterpenes from cultures of the basidiomycete Clitocybe conglobata and their 11 beta-hydroxysteroid dehydrogenase inhibitory activity (2009), Chem. Pharm. Bull., 57, 433-435.
[Zhang 2009] Zhang, L.; Shen, Y.; Zhu, H.J.; Wang, F.; Leng, Y.; Liu, J.K. Pentanol derivatives from basidiomycete Catathelasma imperiale and their 11beta-hydroxysteroid dehydrogenases inhibitory activity (2009), J. Antibiot., 62, 239-242.
[Zhang 2010] Zhang, L.; Shen, Y.; Wang, F.; Leng, Y.; Liu, J.K. Rare merosesquiterpenoids from basidiomycete Craterellus odoratus and their inhibition of 11beta-hydroxysteroid dehydrogenases (2010), Phytochemistry, 71, 100-103.
[Kratschmar 2011] Kratschmar, D.V.; Vuorinen, A.; Da Cunha, T.; Wolber, G.; Classen-Houben, D.; Doblhoff, O.; Schuster, D.; Odermatt, A. Characterization of activity and binding mode of glycyrrhetinic acid derivatives inhibiting 11beta-hydroxysteroid dehydrogenase type 2 (2011), J. Steroid Biochem. Mol. Biol., 125, 129-142.
[Zhao 2011] Zhao, B.; Lian, Q.; Chu, Y.; Hardy, D.O.; Li, X.K.; Ge, R.S. The inhibition of human and rat 11beta-hydroxysteroid dehydrogenase 2 by perfluoroalkylated substances (2011), J. Steroid Biochem. Mol. Biol., 125, 143-147.
[Hu 2013] Hu, G.; Lin, H.; Lian, Q.; Zhou, S.; Guo, J.; Zhou, H.; Chu, Y.; Ge, R. Curcumin as a potent and selective inhibitor of 11beta-hydroxysteroid dehydrogenase 1: improving lipid profiles in high-fat-diet-treated rats (2013), PLoS ONE, 8, e49976.
[Guan 2013] Guan, H.; Sun, K.; Yang, K. The ERK1/2 signaling pathway regulates 11beta-hydroxysteroid dehydrogenase type 2 expression in human trophoblast cells through a transcriptional mechanism (2013), Biol. Reprod., 89, 92 .
[Green 2015] Green, B.B.; Armstrong, D.A.; Lesseur, C.; Paquette, A.G.; Guerin, D.J.; Kwan, L.E.; Marsit, C.J. The role of placental 11-beta hydroxysteroid dehydrogenase type 1 and type 2 methylation on gene expression and infant birth weight (2015), Biol. Reprod., 92, 149 .
[Ergang 2014] Ergang, P.; Kuzelova, A.; Sotak, M.; Klusonova, P.; Makal, J.; Pacha, J. Distinct effect of stress on 11beta-hydroxysteroid dehydrogenase type 1 and corticosteroid receptors in dorsal and ventral hippocampus (2014), Physiol. Res., 63, 255-261 .
[Heussner 2016] Heussner, K.; Ruebner, M.; Huebner, H.; Rascher, W.; Menendez-Castro, C.; Hartner, A.; Fahlbusch, F.B.; Rauh, M. Species differences of 11beta-hydroxysteroid dehydrogenase type 2 function in human and rat term placenta determined via LC-MS/MS (2016), Placenta, 37, 79-84 .
[Huebner 2021] Huebner, H.; Heussner, K.; Ruebner, M.; Schmid, M.; Nadal, J.; Woelfle, J.; Hartner, A.; Menendez-Castro, C.; Rauh, M.; Beckmann, M.W.; Kehl, S.; Fahlbusch, F.B. Influence of labor on direct and indirect determinants of placental 11beta-hydroxysteroid dehydrogenase activity (2021), Arch. Gynecol. Obstet., 303, 401-408 .